Automatic matches of the figure's words to Homo sapiens gene names (unchecked): IGF1, IGF1R, PTEN

Caption: The description of the signaling pathway is in the text. The common elements in mammals and worms are shown in red.
Paper: Aging of the brain, neurotrophin signaling, and Alzheimer’s disease: is IGF1-R the common culprit?. Luigi Puglielli. Neurobiol Aging. ;29(6):795-811. PMC2387053, F2
Pathway figure: Aging of the brain, neurotrophin signaling, and Alzheimer’s disease: is IGF1-R the common culprit?
